Conversion of pancreatic Alpha-cells into Beta-like cells upon GABA or arthemether administration
GABA triggers pancreatic β-like cell neogenesis. Andhira Vieira, et al. Cell Cycle. 2017;16(8):727-728. PMC5405719, F1

Conversion of pancreatic α-cells into β-like cells upon GABA or arthemether administration. (Left) The GABAA receptor, expressed in all α-cells, interacts via its cytoplasmic portion with the scaffold protein gephyrin. In the α-cell nucleus, the transcription factor Arx represses the expression of Pax4 to maintain the α-cell identity. (Right) The GABA signaling pathway can be activated either by way of GABA's interaction with its receptor, or by arthemether's fixation on gephyrin. Both compounds eventually induce Arx inactivation (by down-regulation or translocation outside the nucleus), and thus the loss Pax4 repression, which triggers the conversion of α-cells into insulin-expressing β-like cells.

Automatic matches of the figure's words to Homo sapiens gene names (unchecked): PAX4, SLURP1, ARX
